Lipopolysaccharides (part 1 of 14)
Rattus norvegicus, Comparative Toxicogenomics Database, MeSH D008070

Lipopolysaccharides results in increased expression of mRNA:
- Ackr3, Adamts1, Amotl2, Rhob, Atf3, Bhlhe40, Btg2, Ccnl1, Crem, Cxcl2, Dio3, Efna1, Egr1, Fosl2, Fst, Hmox1, Hspb8, Ifng, Irs2, Itpkc, Jun, Klf6, Myc, Ppp1r15a, Preb, Pvr, Rgs2, Rgs4, Sik1, Slc2a1, Slc38a2, Sphk1, Tnfaip6, Tnfrsf12a, Zfyve27 (PMID 16415329)
- A2m, Abcb1b, Actb, Asl, Cebpb, Cpt1a, H3f4, Igfbp1, Il6r, Odc1, Orm1, Plaur, Serpine1 (PMID 11779202)
- Ambra1, Atg12, Bnip3l, Hdac6, Herpud1, Tp53 (PMID 30084861)
- Blk, Cd22, Cd79b, Fcgr2b, Fcrla, Pou2af1 (PMID 36996615)
- Defb1, Defb24, Defb36, Spag11b, Spag11bl1 (PMID 21199063)
- Arg1, Ccl5, Cxcl12, Gdnf (PMID 28693884)
- Atg5, Becn1, Ddit3, Hspa5 (PMID 37654027)
- Il23a, Il27, Mirlet7i (PMID 21742974)
- Abcc1, Abcc3 (PMID 15205389)
- Abcc8, Trpm4 (PMID 27246103)
- Agt, Tlr4 (PMID 12575980)
- Agtr2, Tgfb1 (PMID 19118600)
- Atp4a, Atp4b (PMID 15024311)
- Ccn2, Col1a1 (PMID 17965732)
- Cd14, Lbp (PMID 16309824)
- Crhbp, Nr3c1 (PMID 23483921)
- Csf1, Cx3cr1 (PMID 21846543)
- Cxcl10, Ifnb1 (PMID 20861358)
- Cyp4a2, Cyp4a3 (PMID 11124224)
- Ece1, Edn1 (PMID 26694894)
- Hmgcr, Scarb1 (PMID 29958987)
- Igf1, Igf2 (PMID 16448778)
- Jag1, Notch1 (PMID 18449946)
- Mme, Tac1 (PMID 12738685)
- Mmp2, Mmp9 (PMID 14662518)
- Nlrp3, Sqstm1 (PMID 34464015)
- Selp, Vcam1 (PMID 22903158)
- Bdnf (PMID 18047562)
- Ccl2 (PMID 11340305)
- Ccl3 (PMID 21803157)
- Cd68 (PMID 33766721)
- Cpeb1 (PMID 21620800)
- Crh (PMID 21959975)
- Csf3 (PMID 18710323)
- Cth (PMID 16491094)
- Cxcl1 (PMID 24333275)
- Cyp4f5 (PMID 14644421)
- Cyp7a1 (PMID 25331106)
- Dio2 (PMID 21068073)
- F3 (PMID 12473561)
- Icam1 (PMID 20885979)
- Ikbkb (PMID 17594812)
- Il10 (PMID 15550091)
- Il18 (PMID 21882482)
- Il1b (PMID 15135310)
- Il1r1 (PMID 13679239)
- Il6 (PMID 10469353)
- Mas1 (PMID 27302421)
- Muc5ac (PMID 18197913)
- Nos2 (PMID 10231168)
- Nppa (PMID 18701451)
- Pla2g2a (PMID 21943492)
- Pla2g7 (PMID 10409262)
- Ptafr (PMID 9065783)
- Ptger2 (PMID 25715797)
- Ptges (PMID 17927823)
- Ptgs2 (PMID 11004044)
- Reg3g (PMID 27798352)
- Rgs16 (PMID 19588733)
- Scd (PMID 22413010)
- Sod2 (PMID 11264281)
- Stat1 (PMID 32147387)
- Tlr2 (PMID 21051124)
- Tnf (PMID 10525314)
- Tnfsf11 (PMID 25446332)
- Ucp3 (PMID 17379010)
- UGT1A7 (PMID 15980103)
- Wdr35 (PMID 24803807)

Lipopolysaccharides results in increased expression of protein:
- Acta2, Alpl, Col4a1, Got1, Gpt, Map3k7, Traf6, Vim (PMID 39083929)
- Ambra1, Atg12, Bnip3l, Casp9, Hdac6, Herpud1, Prkn, Tp53 (PMID 30084861)
- Ccl11, Ccl5, Csf3, Cxcl10, Egf, Il13, Il5 (PMID 33727093)
- Ckm, Nfkb2, S1pr1, S1pr2, S1pr3, Sphk1 (PMID 25557508)
- Ddit3, Hmgcr, Hspa5, Ldlr, Scap, Srebf2 (PMID 33677747)
- Aifm1, Bid, Fadd, Fas, Faslg (PMID 31486215)
- Bax, Becn1, Casp1, Nox1, Parp1 (PMID 24973090)
- Ager, Hmgb1, Tgfb1 (PMID 29480285)
- Blnk, Cd19, Ms4a1 (PMID 36996615)
- Cartpt, Fos, Ucn (PMID 12559087)
- Fgf2, Plat, Plau (PMID 27098997)
- Ngf, Tac1, Tacr1 (PMID 21570423)
- Abcc8, Trpm4 (PMID 27246103)
- Arg1, Ppargc1a (PMID 19853624)
- Atg5, Gsdmd (PMID 37654027)
- Ccl3, Il1a (PMID 21362633)
- Ccn2, Col1a1 (PMID 17965732)
- Cd80, Cd86 (PMID 23840445)
- Crp, Il17a (PMID 37148149)
- Cxcl1, Ifng (PMID 15629513)
- Icam1, Selp (PMID 16020654)
- Igf1, Igf2 (PMID 16448778)
- Igf2r, Ppp3ca (PMID 31714667)
- Il6, Tnf (PMID 10469353)
- Itgam, Itgb2 (PMID 17655881)
- Mmp2, Mmp9 (PMID 14662518)
- Nppa, Nppb (PMID 22224641)
- Ocln, Tjp1 (PMID 15763998)
- Pycard, Sqstm1 (PMID 34464015)
- Acp5 (PMID 39111524)
- Adm (PMID 14766677)
- Agt (PMID 27302421)
- Bad (PMID 21477647)
- Bcl2 (PMID 12704018)
- Cat (PMID 9522273)
- Ccl2 (PMID 11340305)
- Cd14 (PMID 18710323)
- Cd40 (PMID 31777165)
- Cd68 (PMID 28693884)
- Cdh2 (PMID 35549587)
- Cebpb (PMID 21068073)
- Cntf (PMID 18090921)
- Crh (PMID 21959975)
- Crhr1 (PMID 23483921)
- Cxcl2 (PMID 16401727)
- Cybb (PMID 17448908)
- Ece1 (PMID 26694894)
- F2rl1 (PMID 16300746)
- Gch1 (PMID 18634867)
- Gfap (PMID 12967722)
- Hdac5 (PMID 36075570)
- Hmox1 (PMID 20020468)
- Ikbkb (PMID 17594812)
- Il10 (PMID 10857765)
- Il18 (PMID 21882482)
- Il1b (PMID 12473561)
- Il2 (PMID 38229310)
- Itgax (PMID 22903158)
- Lep (PMID 17379010)
- Mmp1 (PMID 11850527)
- Mpo (PMID 27020608)
- Muc5ac (PMID 18197913)
- Myd88 (PMID 34041764)
- Nfe2l2 (PMID 22610192)
- Nfkb1 (PMID 28070109)
- Nfkbia (PMID 15710352)
- Nlrp3 (PMID 32418911)
- Nos2 (PMID 10231168)
- Notch1 (PMID 18449946)
- Nqo1 (PMID 28881715)
- Pla2g2a (PMID 21943492)
- Pla2g4a (PMID 16842873)
- Pomc (PMID 16522730)
- Pten (PMID 35110471)
- Ptges (PMID 17927823)
- Ptgs2 (PMID 11004044)
- Reg3g (PMID 27798352)
- Rela (PMID 12665479)
- Scarb1 (PMID 29958987)
- Serpine1 (PMID 17698507)
- Sod2 (PMID 10428046)
- Stat1 (PMID 32147387)
- Stat3 (PMID 35279615)
- Tlr4 (PMID 17504260)
- Wdr35 (PMID 24803807)

Lipopolysaccharides results in decreased expression of mRNA:
- Abcb11, Abcb1a, Abcc6, Slc22a1, Slc22a8, Slco1a1, Slco1a4, Slco1b2 (PMID 15205389)
- Atp1b1, Bmp2, F3, Id2, Id4, Insig1, Insig2 (PMID 16415329)
- Crhbp, Crhr1, Gabra2 (PMID 23483921)
- Defb2, Defb21, Defb27 (PMID 21199063)
- Gli1, Ptch1, Shh (PMID 21110116)
- Abcc2, Slc10a1 (PMID 15205115)
- Alb, Gsta2 (PMID 14561216)
- Nr1h2, Nr1h3 (PMID 21939782)
- ABCB1 (PMID 28842383)
- Adamts13 (PMID 21878173)
- Agtr1a (PMID 19118600)
- Cat (PMID 26360969)
- Cldn1 (PMID 22092031)
- Clec10a (PMID 17342418)
- Cnr1 (PMID 24448467)
- Cyp11a1 (PMID 21894328)
- Cyp4f4 (PMID 14644421)
- Dll1 (PMID 18449946)
- Faah (PMID 11556820)
- Fmo1 (PMID 10462538)
- Gpnmb (PMID 15763343)
- Hnrnpm (PMID 14597422)
- Lpl (PMID 17379010)
- Map1lc3b (PMID 34464015)
- Mfn1 (PMID 27830717)
- Mir16-2 (PMID 31777165)
- Mir17 (PMID 35110471)
- Mir34a (PMID 32147387)
- Myc (PMID 9409811)
- Nos2 (PMID 15821434)
- Npr3 (PMID 22128259)
- Ppara (PMID 16887056)
- Tlr4 (PMID 16309824)

Lipopolysaccharides results in decreased expression of protein:
- Il6, Lhb, Tnf (PMID 12207160)
- Abcb11, Abcb4 (PMID 12795754)
- Ace2, Nfkbia (PMID 27302421)
- Bglap, Sod2 (PMID 39111524)
- Cat, Il4 (PMID 37148149)
- Hmox1, Nfe2l2 (PMID 26497626)
- Igf1, Igfbp3 (PMID 16522730)
- Nr1h2, Nr1h3 (PMID 21939782)
- Acta2 (PMID 29775649)
- Adamts13 (PMID 21878173)
- Agt (PMID 19118600)
- Bcl2 (PMID 23200736)
- Bcl2l1 (PMID 31777165)
- Becn1 (PMID 34464015)
- Cldn1 (PMID 22092031)
- Cth (PMID 21308383)
- Cyp11a1 (PMID 21894328)
- Cyp46a1 (PMID 17410599)
- Fmo1 (PMID 10462538)
- Il10 (PMID 36996615)
- Kcnj8 (PMID 27246103)
- Lamp2 (PMID 39031462)
- Ldhc (PMID 21195065)
- Mfn1 (PMID 27830717)
- Mrc1 (PMID 29425760)
- Ppara (PMID 16887056)
- Ppargc1a (PMID 22610192)
- Ptch1 (PMID 21110116)
- Sftpc (PMID 28070109)
- Sqstm1 (PMID 37654027)
- Tlr4 (PMID 16651628)
- Tnfrsf11b (PMID 25446332)
- Ube2i (PMID 33677747)

Lipopolysaccharides results in increased secretion of protein:
- Nos2, Nppb, Tnni3 (PMID 37671635)
- Ccl2, Cxcl1 (PMID 21504754)
- Epx, Mpo (PMID 11907180)
- Il1a, Ptgs2 (PMID 21127968)
- Mmp2, Mmp9 (PMID 14662518)
- Ccl3 (PMID 22971837)
- Crh (PMID 11852909)
- Cxcl2 (PMID 21362633)
- CXCL8 (PMID 18197913)
- Hamp (PMID 24038040)
- Ifng (PMID 21742974)
- Il10 (PMID 21081156)
- Il18 (PMID 37654027)
- Il1b (PMID 11970852)
- Il2 (PMID 21195065)
- Il6 (PMID 10525314)
- Muc5ac (PMID 19024099)
- Tnf (PMID 10231168)

Lipopolysaccharides results in increased phosphorylation of protein:
- Map2k1, Map2k2, Rhoa (PMID 21247645)
- Eif2ak3, Eif2s1 (PMID 37654027)
- Mapk1, Mapk3 (PMID 16683234)
- Stat1, Stat3 (PMID 12584205)
- Akt1 (PMID 17172471)
- Atf2 (PMID 24312512)
- Chuk (PMID 15466358)
- Gsk3b (PMID 18047562)
- Ikbkb (PMID 21893401)
- Jun (PMID 33677747)
- Mapk14 (PMID 31707400)
- Mapk8 (PMID 16934299)
- Mapk9 (PMID 25557508)
- Myl9 (PMID 15863634)
- Ncf2 (PMID 17448908)
- Nfkb1 (PMID 27302421)
- Nfkbia (PMID 11286985)
- Rela (PMID 21894328)

Lipopolysaccharides results in increased activity of protein:
- Mapk1, Mapk3 (PMID 10469353)
- Casp1 (PMID 37654027)
- Casp3 (PMID 16567187)
- Cs (PMID 25674200)
- Dio2 (PMID 21068073)
- Gpt (PMID 27224288)
- Mmp2 (PMID 21247645)
- Mpo (PMID 15863634)
- Nfkb1 (PMID 11286985)
- Nos2 (PMID 11004044)
- Pla2g7 (PMID 10409262)
- Ptgs2 (PMID 24448467)
- Rac1 (PMID 17448908)
- Raf1 (PMID 19039081)
- Rela (PMID 15710352)

Lipopolysaccharides affects the localization of protein:
- Nfkb1, Rel, Rela, Relb (PMID 11970852)
- Cartpt, Fos, Ucn (PMID 12559087)
- ABCB1, Abcc2 (PMID 28842383)
- Cycs (PMID 23200736)
- Ncf1 (PMID 20554604)
- Nfe2l2 (PMID 29702279)
- Tlr4 (PMID 29375565)

Lipopolysaccharides results in increased expression of:
- Aif1, Itgam (PMID 25447322)
- Ccl2, Ccl3 (PMID 22939914)
- Il1b, Tnf (PMID 24828341)
- Mapk1, Mapk3 (PMID 18197913)
- Hcrt (PMID 21874869)
- Nos2 (PMID 19951519)
- Rhoa (PMID 19024099)

Lipopolysaccharides results in decreased activity of protein:
- Cat, Gsr, Gusb (PMID 19699728)
- Cyp1a1, Cyp1a2 (PMID 15542068)
- Gpx1 (PMID 26360969)
- Nos3 (PMID 38229310)
- Pparg (PMID 29480285)

Lipopolysaccharides affects the expression of mRNA:
- Bax, Bcl2, Capn1, Cast (PMID 21127968)
- Arc (PMID 15659610)
- Nos2 (PMID 7534305)
- Slc6a19 (PMID 21073932)

Lipopolysaccharides affects the expression of protein:
- Il10, Il6, Tnf (PMID 35549587)
- Bdkrb1 (PMID 29775649)
- Ghrl (PMID 16959954)
- Slc2a1 (PMID 16902764)
- Slc6a19 (PMID 21073932)

Lipopolysaccharides results in increased cleavage of protein:
- Atg5 (PMID 24973090)
- Casp1 (PMID 34464015)
- Casp3 (PMID 12665479)
- Casp8 (PMID 31486215)
- Casp9 (PMID 25557508)
- Parp1 (PMID 39031462)

Lipopolysaccharides results in increased expression of protein alternative form:
- Agt (PMID 27302421)
- Bid (PMID 31486215)
- Pomc (PMID 12207160)

Lipopolysaccharides results in decreased phosphorylation of protein:
- Akt1 (PMID 18047562)
- Gsk3b (PMID 34859534)

Lipopolysaccharides results in decreased degradation of protein:
- Casp1, Il1b (PMID 25715797)

Lipopolysaccharides binds to protein:
- Cd14 (PMID 11343695)
- Nucleolin (PMID 21309751)

Lipopolysaccharides results in increased secretion of mRNA:
- Il1b, Tnf (PMID 21438402)

Lipopolysaccharides results in increased degradation of protein:
- Nfkbia (PMID 11286985)
- Nfkbib (PMID 16934299)

Lipopolysaccharides results in increased localization of protein:
- Rela (PMID 23568217)
- Tp53 (PMID 12665479)

Lipopolysaccharides results in increased expression of protein modified form:
- Cav1 (PMID 26357463)

Lipopolysaccharides results in decreased expression of:
- Il6 (PMID 24828341)

Lipopolysaccharides results in increased lipidation of protein:
- Map1lc3b (PMID 37654027)

Lipopolysaccharides results in decreased secretion of protein alternative form:
- Pomc (PMID 12746300)

Lipopolysaccharides results in increased secretion of protein modified form:
- Pomc (PMID 29958987)

Interactions in context:
- GCG protein inhibits the reaction [Lipopolysaccharides affects the localization of ABCB1 protein] (PMID 28842383)
- GCG protein inhibits the reaction [Lipopolysaccharides results in decreased expression of ABCB1 mRNA] (PMID 28842383)
- GCG protein inhibits the reaction [Lipopolysaccharides results in decreased expression of and results in decreased activity of ABCB1 protein] (PMID 28842383)
- Lipopolysaccharides results in decreased expression of and results in decreased activity of ABCB1 protein (PMID 28842383)
- Lipopolysaccharides affects the localization of and results in decreased expression of ABCB11 protein (PMID 12706339)
- [Lipopolysaccharides co-treated with Isoniazid] results in decreased expression of ABCB11 mRNA (PMID 25331106)
- Dexamethasone inhibits the reaction [Lipopolysaccharides results in decreased expression of ABCB1A mRNA] (PMID 15205389)
- Dexamethasone inhibits the reaction [Lipopolysaccharides results in increased expression of ABCB1B mRNA] (PMID 15205389)
- Lipopolysaccharides promotes the reaction [TNF protein results in increased expression of ABCB1B mRNA] (PMID 20300455)
- Dexamethasone inhibits the reaction [Lipopolysaccharides results in increased expression of ABCC1 mRNA] (PMID 15205389)
- GCG protein inhibits the reaction [Lipopolysaccharides affects the localization of ABCC2 protein] (PMID 28842383)
- GCG protein inhibits the reaction [Lipopolysaccharides results in decreased expression of ABCC2 mRNA] (PMID 28842383)
- GCG protein inhibits the reaction [Lipopolysaccharides results in decreased expression of and results in decreased activity of ABCC2 protein] (PMID 28842383)
- Lipopolysaccharides affects the localization of and results in decreased expression of ABCC2 protein (PMID 12706339)
- [Lipopolysaccharides co-treated with Isoniazid] results in decreased expression of ABCC2 mRNA (PMID 25331106)
- Lipopolysaccharides results in decreased expression of and results in decreased activity of ABCC2 protein (PMID 28842383)
- Dexamethasone inhibits the reaction [Lipopolysaccharides results in increased expression of ABCC3 mRNA] (PMID 15205389)
- [Lipopolysaccharides co-treated with Isoniazid] results in increased expression of ABCC3 mRNA (PMID 25331106)
- 2-(1-carboxy-2-(3-(3,5-dichlorobenzyl)-3H-imidazol-4-yl)ethylamino)-4-methylpentanoic acid inhibits the reaction [ACE2 protein inhibits the reaction [Lipopolysaccharides results in decreased expression of NFKBIA protein]] (PMID 27302421)
- 2-(1-carboxy-2-(3-(3,5-dichlorobenzyl)-3H-imidazol-4-yl)ethylamino)-4-methylpentanoic acid inhibits the reaction [ACE2 protein inhibits the reaction [Lipopolysaccharides results in increased expression of AGT protein]] (PMID 27302421)
- 2-(1-carboxy-2-(3-(3,5-dichlorobenzyl)-3H-imidazol-4-yl)ethylamino)-4-methylpentanoic acid inhibits the reaction [ACE2 protein inhibits the reaction [Lipopolysaccharides results in increased expression of IL1B protein]] (PMID 27302421)
- 2-(1-carboxy-2-(3-(3,5-dichlorobenzyl)-3H-imidazol-4-yl)ethylamino)-4-methylpentanoic acid inhibits the reaction [ACE2 protein inhibits the reaction [Lipopolysaccharides results in increased expression of IL6 protein]] (PMID 27302421)
- 2-(1-carboxy-2-(3-(3,5-dichlorobenzyl)-3H-imidazol-4-yl)ethylamino)-4-methylpentanoic acid inhibits the reaction [ACE2 protein inhibits the reaction [Lipopolysaccharides results in increased expression of TNF protein]] (PMID 27302421)
- 2-(1-carboxy-2-(3-(3,5-dichlorobenzyl)-3H-imidazol-4-yl)ethylamino)-4-methylpentanoic acid inhibits the reaction [ACE2 protein inhibits the reaction [Lipopolysaccharides results in increased phosphorylation of NFKB1 protein]] (PMID 27302421)
- 2-(1-carboxy-2-(3-(3,5-dichlorobenzyl)-3H-imidazol-4-yl)ethylamino)-4-methylpentanoic acid inhibits the reaction [ACE2 protein inhibits the reaction [Lipopolysaccharides results in increased phosphorylation of RELA protein]] (PMID 27302421)
- 2-(1-carboxy-2-(3-(3,5-dichlorobenzyl)-3H-imidazol-4-yl)ethylamino)-4-methylpentanoic acid inhibits the reaction [ACE2 protein promotes the reaction [Lipopolysaccharides results in increased expression of AGT protein alternative form]] (PMID 27302421)
- 2-(1-carboxy-2-(3-(3,5-dichlorobenzyl)-3H-imidazol-4-yl)ethylamino)-4-methylpentanoic acid inhibits the reaction [ACE2 protein promotes the reaction [Lipopolysaccharides results in increased expression of IL10 protein]] (PMID 27302421)
- 2-(1-carboxy-2-(3-(3,5-dichlorobenzyl)-3H-imidazol-4-yl)ethylamino)-4-methylpentanoic acid inhibits the reaction [ACE2 protein promotes the reaction [Lipopolysaccharides results in increased expression of MAS1 mRNA]] (PMID 27302421)
- 2-(1-carboxy-2-(3-(3,5-dichlorobenzyl)-3H-imidazol-4-yl)ethylamino)-4-methylpentanoic acid inhibits the reaction [ACE2 protein results in decreased susceptibility to Lipopolysaccharides] (PMID 27302421)
- 2-(2-amino-3-methoxyphenyl)-4H-1-benzopyran-4-one inhibits the reaction [2-(1-carboxy-2-(3-(3,5-dichlorobenzyl)-3H-imidazol-4-yl)ethylamino)-4-methylpentanoic acid inhibits the reaction [ACE2 protein inhibits the reaction [Lipopolysaccharides results in increased expression of IL1B protein]]] (PMID 27302421)
- 2-(2-amino-3-methoxyphenyl)-4H-1-benzopyran-4-one inhibits the reaction [2-(1-carboxy-2-(3-(3,5-dichlorobenzyl)-3H-imidazol-4-yl)ethylamino)-4-methylpentanoic acid inhibits the reaction [ACE2 protein inhibits the reaction [Lipopolysaccharides results in increased expression of TNF protein]]] (PMID 27302421)
- 2-(2-amino-3-methoxyphenyl)-4H-1-benzopyran-4-one inhibits the reaction [7-Ala-angiotensin (1-7) inhibits the reaction [ACE2 protein inhibits the reaction [Lipopolysaccharides results in increased expression of IL1B protein]]] (PMID 27302421)
- 2-(2-amino-3-methoxyphenyl)-4H-1-benzopyran-4-one inhibits the reaction [7-Ala-angiotensin (1-7) inhibits the reaction [ACE2 protein inhibits the reaction [Lipopolysaccharides results in increased expression of TNF protein]]] (PMID 27302421)
- 2-(2-amino-3-methoxyphenyl)-4H-1-benzopyran-4-one inhibits the reaction [7-Ala-angiotensin (1-7) inhibits the reaction [ACE2 protein results in decreased susceptibility to Lipopolysaccharides]] (PMID 27302421)
- 7-Ala-angiotensin (1-7) inhibits the reaction [ACE2 protein inhibits the reaction [Lipopolysaccharides results in decreased expression of NFKBIA protein]] (PMID 27302421)
- 7-Ala-angiotensin (1-7) inhibits the reaction [ACE2 protein inhibits the reaction [Lipopolysaccharides results in increased expression of AGT protein]] (PMID 27302421)
- 7-Ala-angiotensin (1-7) inhibits the reaction [ACE2 protein inhibits the reaction [Lipopolysaccharides results in increased expression of IL1B protein]] (PMID 27302421)
- 7-Ala-angiotensin (1-7) inhibits the reaction [ACE2 protein inhibits the reaction [Lipopolysaccharides results in increased expression of IL6 protein]] (PMID 27302421)
- 7-Ala-angiotensin (1-7) inhibits the reaction [ACE2 protein inhibits the reaction [Lipopolysaccharides results in increased expression of TNF protein]] (PMID 27302421)
- 7-Ala-angiotensin (1-7) inhibits the reaction [ACE2 protein inhibits the reaction [Lipopolysaccharides results in increased phosphorylation of NFKB1 protein]] (PMID 27302421)
- 7-Ala-angiotensin (1-7) inhibits the reaction [ACE2 protein inhibits the reaction [Lipopolysaccharides results in increased phosphorylation of RELA protein]] (PMID 27302421)
- 7-Ala-angiotensin (1-7) inhibits the reaction [ACE2 protein promotes the reaction [Lipopolysaccharides results in increased expression of AGT protein alternative form]] (PMID 27302421)
- 7-Ala-angiotensin (1-7) inhibits the reaction [ACE2 protein promotes the reaction [Lipopolysaccharides results in increased expression of IL10 protein]] (PMID 27302421)
- 7-Ala-angiotensin (1-7) inhibits the reaction [ACE2 protein promotes the reaction [Lipopolysaccharides results in increased expression of MAS1 mRNA]] (PMID 27302421)
- 7-Ala-angiotensin (1-7) inhibits the reaction [ACE2 protein results in decreased susceptibility to Lipopolysaccharides] (PMID 27302421)
- ACE2 protein inhibits the reaction [Lipopolysaccharides results in decreased expression of NFKBIA protein] (PMID 27302421)
- ACE2 protein inhibits the reaction [Lipopolysaccharides results in increased expression of AGT protein] (PMID 27302421)
- ACE2 protein inhibits the reaction [Lipopolysaccharides results in increased expression of IL1B protein] (PMID 27302421)
- ACE2 protein inhibits the reaction [Lipopolysaccharides results in increased expression of IL6 protein] (PMID 27302421)
- ACE2 protein inhibits the reaction [Lipopolysaccharides results in increased expression of TNF protein] (PMID 27302421)
- ACE2 protein inhibits the reaction [Lipopolysaccharides results in increased phosphorylation of NFKB1 protein] (PMID 27302421)
- ACE2 protein inhibits the reaction [Lipopolysaccharides results in increased phosphorylation of RELA protein] (PMID 27302421)
- ACE2 protein promotes the reaction [Lipopolysaccharides results in increased expression of AGT protein alternative form] (PMID 27302421)
- ACE2 protein promotes the reaction [Lipopolysaccharides results in increased expression of IL10 protein] (PMID 27302421)
- ACE2 protein promotes the reaction [Lipopolysaccharides results in increased expression of MAS1 mRNA] (PMID 27302421)
- ACE2 protein results in decreased susceptibility to Lipopolysaccharides (PMID 27302421)
- pyrazolanthrone inhibits the reaction [2-(1-carboxy-2-(3-(3,5-dichlorobenzyl)-3H-imidazol-4-yl)ethylamino)-4-methylpentanoic acid inhibits the reaction [ACE2 protein inhibits the reaction [Lipopolysaccharides results in increased expression of IL1B protein]]] (PMID 27302421)
- pyrazolanthrone inhibits the reaction [2-(1-carboxy-2-(3-(3,5-dichlorobenzyl)-3H-imidazol-4-yl)ethylamino)-4-methylpentanoic acid inhibits the reaction [ACE2 protein inhibits the reaction [Lipopolysaccharides results in increased expression of TNF protein]]] (PMID 27302421)
- pyrazolanthrone inhibits the reaction [7-Ala-angiotensin (1-7) inhibits the reaction [ACE2 protein inhibits the reaction [Lipopolysaccharides results in increased expression of IL1B protein]]] (PMID 27302421)
- pyrazolanthrone inhibits the reaction [7-Ala-angiotensin (1-7) inhibits the reaction [ACE2 protein inhibits the reaction [Lipopolysaccharides results in increased expression of TNF protein]]] (PMID 27302421)
- SB 203580 inhibits the reaction [2-(1-carboxy-2-(3-(3,5-dichlorobenzyl)-3H-imidazol-4-yl)ethylamino)-4-methylpentanoic acid inhibits the reaction [ACE2 protein inhibits the reaction [Lipopolysaccharides results in increased expression of IL1B protein]]] (PMID 27302421)
- SB 203580 inhibits the reaction [2-(1-carboxy-2-(3-(3,5-dichlorobenzyl)-3H-imidazol-4-yl)ethylamino)-4-methylpentanoic acid inhibits the reaction [ACE2 protein inhibits the reaction [Lipopolysaccharides results in increased expression of TNF protein]]] (PMID 27302421)
- SB 203580 inhibits the reaction [7-Ala-angiotensin (1-7) inhibits the reaction [ACE2 protein inhibits the reaction [Lipopolysaccharides results in increased expression of IL1B protein]]] (PMID 27302421)
- SB 203580 inhibits the reaction [7-Ala-angiotensin (1-7) inhibits the reaction [ACE2 protein inhibits the reaction [Lipopolysaccharides results in increased expression of TNF protein]]] (PMID 27302421)
- Heparin inhibits the reaction [[Lipopolysaccharides co-treated with Ranitidine] results in increased expression of ACKR3 mRNA] (PMID 16401727)
- [Lipopolysaccharides co-treated with Ranitidine] results in increased expression of ACKR3 mRNA (PMID 16401727)
- Ranitidine promotes the reaction [Lipopolysaccharides results in increased expression of ACKR3 mRNA] (PMID 16415329)
- ganoderic acid A inhibits the reaction [Lipopolysaccharides results in increased expression of ACP5 protein] (PMID 39111524)
- N-(1,2,3,5,6,7-hexahydro-S-indacen-4-ylcarbamoyl)-4-(2-hydroxy-2-propanyl)-2-furansulfonamide inhibits the reaction [[sodium arsenite co-treated with Lipopolysaccharides] results in increased expression of ACTA2 protein] (PMID 35963424)
- SERPINH1 protein promotes the reaction [[sodium arsenite co-treated with Lipopolysaccharides] results in increased expression of ACTA2 mRNA] (PMID 35963424)
- [sodium arsenite co-treated with Lipopolysaccharides] results in increased expression of ACTA2 mRNA (PMID 35963424)
- [sodium arsenite co-treated with Lipopolysaccharides] results in increased expression of ACTA2 protein (PMID 35963424)
- Heparin inhibits the reaction [[Lipopolysaccharides co-treated with Ranitidine] results in increased expression of ADAMTS1 mRNA] (PMID 16401727)
- [Lipopolysaccharides co-treated with Ranitidine] results in increased expression of ADAMTS1 mRNA (PMID 16401727)
- Ranitidine promotes the reaction [Lipopolysaccharides results in increased expression of ADAMTS1 mRNA] (PMID 16415329)
- ADIPOQ protein inhibits the reaction [Ethanol promotes the reaction [Lipopolysaccharides results in increased expression of CXCL10 mRNA]] (PMID 20861358)
- ADIPOQ protein inhibits the reaction [Ethanol promotes the reaction [Lipopolysaccharides results in increased expression of IFNB1 mRNA]] (PMID 20861358)
- ADIPOQ protein inhibits the reaction [Ethanol promotes the reaction [Lipopolysaccharides results in increased expression of TNF mRNA]] (PMID 20052772)
- ADIPOQ protein inhibits the reaction [Lipopolysaccharides results in increased expression of CXCL10 mRNA] (PMID 20861358)
- ADIPOQ protein inhibits the reaction [Lipopolysaccharides results in increased expression of IFNB1 mRNA] (PMID 20861358)
- ADIPOQ protein inhibits the reaction [Lipopolysaccharides results in increased expression of TNF mRNA] (PMID 20052772)
- IL10 protein promotes the reaction [ADIPOQ protein inhibits the reaction [Ethanol promotes the reaction [Lipopolysaccharides results in increased expression of TNF mRNA]]] (PMID 20052772)
- zinc protoporphyrin inhibits the reaction [ADIPOQ protein inhibits the reaction [Lipopolysaccharides results in increased expression of TNF mRNA]] (PMID 20052772)
- ADM protein inhibits the reaction [Lipopolysaccharides results in increased expression of CCL2 mRNA] (PMID 21803157)
- ADM protein inhibits the reaction [Lipopolysaccharides results in increased expression of CCL3 mRNA] (PMID 21803157)
- ADRB2 protein affects the reaction [Lipopolysaccharides results in increased expression of IL6 mRNA] (PMID 10469353)
- ADRB2 protein promotes the reaction [Lipopolysaccharides results in increased expression of IL6 mRNA] (PMID 10525314)
- ADRB2 protein promotes the reaction [Lipopolysaccharides results in increased expression of TNF mRNA] (PMID 10525314)
- ADRB2 protein promotes the reaction [Terbutaline inhibits the reaction [Lipopolysaccharides results in increased activity of MAPK1 protein]] (PMID 10469353)
- ADRB2 protein promotes the reaction [Terbutaline inhibits the reaction [Lipopolysaccharides results in increased activity of MAPK3 protein]] (PMID 10469353)
- ADRB2 protein promotes the reaction [Terbutaline inhibits the reaction [Lipopolysaccharides results in increased expression of IL6 protein]] (PMID 11096136)
- ADRB2 protein promotes the reaction [Terbutaline inhibits the reaction [Lipopolysaccharides results in increased expression of TNF mRNA]] (PMID 11096136)
- ADRB2 protein promotes the reaction [Terbutaline inhibits the reaction [Lipopolysaccharides results in increased expression of TNF protein]] (PMID 10857765, 11096136)
- ADRB2 protein promotes the reaction [Terbutaline promotes the reaction [Lipopolysaccharides results in increased expression of IL6 mRNA]] (PMID 11096136)
- ADRB2 protein results in decreased susceptibility to Lipopolysaccharides (PMID 15021963)
- bisphenol A diglycidyl ether inhibits the reaction [Curcumin inhibits the reaction [Lipopolysaccharides results in increased expression of AGER protein]] (PMID 29480285)
- Curcumin inhibits the reaction [Lipopolysaccharides results in increased expression of AGER protein] (PMID 29480285)
- AGT protein promotes the reaction [Lipopolysaccharides results in increased expression of IL6 mRNA] (PMID 10525314)
- candesartan inhibits the reaction [AGT protein promotes the reaction [Lipopolysaccharides results in increased expression of IL6 mRNA]] (PMID 10525314)
- Edaravone inhibits the reaction [Lipopolysaccharides results in decreased expression of AGTR1A mRNA] (PMID 19118600)
- AGTR2 protein inhibits the reaction [Lipopolysaccharides results in increased expression of IL1B mRNA] (PMID 19118600)
- AGTR2 protein inhibits the reaction [Lipopolysaccharides results in increased expression of TNF mRNA] (PMID 19118600)
- AGTR2 protein promotes the reaction [Lipopolysaccharides results in increased expression of TGFB1 mRNA] (PMID 19118600)
- Edaravone inhibits the reaction [Lipopolysaccharides results in increased expression of AGTR2 mRNA] (PMID 19118600)
- AHR gene mutant form results in increased susceptibility to Lipopolysaccharides (PMID 27590929)
- Honghua extract, Carthamus tinctorius inhibits the reaction [Lipopolysaccharides results in increased expression of AIFM1 protein] (PMID 31486215)
- 2-(4-morpholinyl)-8-phenyl-4H-1-benzopyran-4-one inhibits the reaction [ginsenoside Rg1 inhibits the reaction [Lipopolysaccharides results in decreased phosphorylation of AKT1 protein]] (PMID 34859534)
- ferulic acid inhibits the reaction [Lipopolysaccharides results in decreased phosphorylation of AKT1 protein] (PMID 35110471)
- ginsenoside Rg1 inhibits the reaction [Lipopolysaccharides results in decreased phosphorylation of AKT1 protein] (PMID 34859534)
- Honghua extract, Carthamus tinctorius inhibits the reaction [Lipopolysaccharides results in decreased phosphorylation of AKT1 protein] (PMID 31486215)
